Reaction: 1,2-beta-D-glucan:phosphate alpha-D-glucosyltransferase
KEGG reaction R11128

[Equation]
1,2-beta-D-Glucan(n) + (n-2) Orthophosphate <=> Sophorose + (n-2) D-Glucose 1-phosphate

[Compounds]
Orthophosphate (C00009, H3PO4)
D-Glucose 1-phosphate (C00103, C6H13O9P)
1,2-beta-D-Glucan (C02490, (C6H10O5)n)
Sophorose (C08250, C12H22O11)

[Enzymes]
1,2-beta-oligoglucan phosphorylase (EC 2.4.1.333)
